Reaction: H2O + 1,2-Dibutanoyl-sn-glycero-3-phospho-(1'-inositol 3',5'-bisphosphate) <-> Phosphate + 1,2-Dibutanoyl-sn-glycero-3-phospho-(1'-inositol 3'-phosphate) (SABIO-RK)

Homo sapiens: phosphoinositide 5-phosphatase (EC 3.1.3.36), INPPL1 (O15357). Source: Comparative mechanistic and substrate specificity study of inositol polyphosphate 5-phosphatase Schizosaccharomyces pombe Synaptojanin and SHIP2 (PMID 15316017).
  - H2O + 1,2-Dibutanoyl-sn-glycero-3-phospho-(1'-inositol 3',5'-bisphosphate) => Phosphate + 1,2-Dibutanoyl-sn-glycero-3-phospho-(1'-inositol 3'-phosphate); cofactor Mg2+
  values for wildtype SHIP2, pH 7.4, 30.0 °C: kcat/Km(1,2-Dibutanoyl-sn-glycero-3-phospho-(1'-inositol 3',5'-bisphosphate)) 1.15e+04 M^-1 s^-1
Schizosaccharomyces pombe: phosphoinositide 5-phosphatase (EC 3.1.3.36), syj1 (O43001). Source: Comparative mechanistic and substrate specificity study of inositol polyphosphate 5-phosphatase Schizosaccharomyces pombe Synaptojanin and SHIP2 (PMID 15316017).
  - 1,2-Dibutanoyl-sn-glycero-3-phospho-(1'-inositol 3',5'-bisphosphate) + H2O => Phosphate + 1,2-Dibutanoyl-sn-glycero-3-phospho-(1'-inositol 3'-phosphate); cofactor Mg2+
  values for wildtype, pH 7.4, 30.0 °C: kcat/Km(1,2-Dibutanoyl-sn-glycero-3-phospho-(1'-inositol 3',5'-bisphosphate)) 1.88e+04 M^-1 s^-1